Relations of Homo sapiens PDHB in PathBank, through Pathway Commons
Pathway Commons derived these pairs by rule from the database's reactions. Any PMIDs belong to those reactions, and may not test the pair.

PDHB catalyses a step that follows the step catalysed by ACAA2 [PMID 3174635, 4721607, 7649996, 7775433, 7923814, 8241273 and 13 more]; ACAT1 [PMID 676035, 3174635, 9045657, 12372595, 16049940, 16436377 and 2 more]; ACAT2; AGXT; ALDH2; GCAT [PMID 2263504, 10712613, 12372595, 16436377]; GLYAT [PMID 657530, 931988, 3174635, 3705620, 3707752, 7802672 and 7 more]; GPT; GPT2 [PMID 11863375, 12651851, 19360321, 21908116]; HADHA [PMID 3174635, 9045657, 16049940, 19737925]; HADHB [PMID 3174635, 7649996, 7775433, 7923814, 9045657, 9469587 and 12 more]; HMGCS2 [PMID 3174635, 7893153, 9045657, 11479731, 12372595, 16049940 and 1 more].
PDHB catalyses a step that precedes the step catalysed by ACAA2 [PMID 3174635, 4721607, 7649996, 7775433, 7923814, 8241273 and 13 more]; ACAT1 [PMID 676035, 3174635, 9045657, 12372595, 16049940, 16436377 and 2 more]; ACAT2; GCAT [PMID 10712613, 12372595, 16436377]; HADHA; HADHB [PMID 7649996, 7775433, 7923814, 9469587, 9568246, 9819701 and 8 more]; HMGCS2 [PMID 3174635, 7893153, 9045657, 11479731, 12372595, 16049940 and 1 more].